A mathematical model (Homo sapiens)

Compartments: compartment (size 1)

Species
- Bone Density (z): symbol Bone_Density__z; initial 100
- Osteoblasts (O_b): symbol Osteoblasts__O_b; initial 316
- Osteoclasts (O_c): symbol Osteoclasts__O_c; initial 15
- B: initial 1; NCIT:C50921

Reactions
1. reaction fo z: (nothing) => Bone Density (z)
   modifiers: Osteoclasts (O_c), Osteoblasts (O_b)
   rate = compartment * Rate_Law_for_reaction_fo_z(k1, Osteoclasts__O_c, O_cbar, k2, Osteoblasts__O_b, O_bbar)
2. reaction for O_b: (nothing) => Osteoblasts (O_b)
   modifiers: Osteoclasts (O_c) (raises the rate), B (lowers the rate)
   rate = compartment * Rate_Law_for_reaction_for_O_b(alpha2, Osteoclasts__O_c, g12, f12, B, s, Osteoblasts__O_b, g22, f22, beta2)
3. reaction for O_c: (nothing) => Osteoclasts (O_c)
   modifiers: B, Osteoblasts (O_b)
   rate = compartment * Rate_Law_for_reaction_for_O_c(alpha1, Osteoclasts__O_c, g11, f11, B, s, Osteoblasts__O_b, g21, f21, beta1)
4. reaction for B: (nothing) => B
   rate = compartment * Rate_Law_for_reaction_for_B(gamma_B, V, B, s)
   NCIT:C122576

Functions
- MAX(a, b) = {a if a >= b; otherwise b}
- Rate_Law_for_reaction_for_O_b(alpha2, O_c, g12, f12, B, s, O_b, g22, f22, beta2) = alpha2 * O_c^(g12 * (1 + f12 * B / s)) * O_b^(g22 - f22 * B / s) - beta2 * O_b
- Rate_Law_for_reaction_for_O_c(alpha1, O_c, g11, f11, B, s, O_b, g21, f21, beta1) = alpha1 * O_c^(g11 * (1 + f11 * B / s)) * O_b^(g21 * (1 + f21 * B / s)) - beta1 * O_c
- Rate_Law_for_reaction_fo_z(K1, O_c, O_cbar, k2, O_b, O_bbar) = (-K1) * MAX(O_c - O_cbar, 0) + k2 * MAX(O_b - O_bbar, 0)
- Rate_Law_for_reaction_for_B(gamma_B, V, B, s) = (gamma_B - V) * B * log10(s / B)

Parameters
alpha1 = 3; alpha2 = 4; beta1 = 0.2; beta2 = 0.02; g11 = 1.1; g12 = 1; g22 = 0; g21 = -0.5; k1 = 0.0748; k2 = 0.0006395; g_ageing = 2; g_por = 0.1
gamma_B = 0.005; s = 100; V = 0.007; t_treat = 200; f11 = 0.005; f12 = 0; f22 = 0.2; f21 = 0.005; O_cbar = 1.78; O_bbar = 177.91

This is Liò2012_Modelling osteomyelitis_Control Model (BioModels BIOMD0000000923).

Organism: Homo sapiens
Publication: PMID 23095605
Annotated as: NCIT:C27577

Background This work focuses on the computational modelling of osteomyelitis, a bone pathology caused by bacteria infection (mostly Staphylococcus aureus). The infection alters the RANK/RANKL/OPG signalling dynamics that regulates osteoblasts and osteoclasts behaviour in bone remodelling, i.e. the resorption and mineralization activity. The infection rapidly leads to severe bone loss, necrosis of the affected portion, and it may even spread to other parts of the body. On the other hand, osteoporosis is not a bacterial infection but similarly is a defective bone pathology arising due to imbalances in the RANK/RANKL/OPG molecular pathway, and due to the progressive weakening of bone structure.
Results Since both osteoporosis and osteomyelitis cause loss of bone mass, we focused on comparing the dynamics of these diseases by means of computational models. Firstly, we performed meta-analysis on a gene expression data of normal, osteoporotic and osteomyelitis bone conditions. We mainly focused on RANKL/OPG signalling, the TNF and TNF receptor superfamilies and the NF-kB pathway. Using information from the gene expression data we estimated parameters for a novel model of osteoporosis and of osteomyelitis. Our models could be seen as a hybrid ODE and probabilistic verification modelling framework which aims at investigating the dynamics of the effects of the infection in bone remodelling. Finally we discuss different diagnostic estimators defined by formal verification techniques, in order to assess different bone pathologies (osteopenia, osteoporosis and osteomyelitis) in an effective way.
Conclusions We present a modeling framework able to reproduce aspects of the different bone remodeling defective dynamics of osteomyelitis and osteoporosis. We report that the verification-based estimators are meaningful in the light of a feed forward between computational medicine and clinical bioinformatics
Model is encoded by Ruby and submitted and curated to BioModels by Ahmad Zyoud